Levobupivacaine
KEGG drug group DG00807

## Class
- Neuropsychiatric agent
- DG02030  Anesthetics
- DG01675  Local anesthetic
- DG01673  Amide type local anesthetic
- Metabolizing enzyme substrate
- DG01892  CYP1A2 substrate
- DG01633  CYP3A/CYP3A4 substrate
- DG02913  CYP3A4 substrate
- Unclassified
- DG03391  Anilide type local anesthetic

## Members
- D08116  Levobupivacaine (INN)
- D01287  Levobupivacaine hydrochloride (JAN/USAN)  <JP>

## Comment
- ATC code: N01BB10
